Rtkn2: innate immunity interactions
Curated in InnateDB. Organism: Mus musculus.

Stat4 interacts with Rtkn2 (transcriptional regulation; Rtkn2 dna). chromatin immunoprecipitation array, CD4-positive helper T cell, PMID 19710469